A biochemical reaction

Equation
4-Hydroxyphthalate <=> 3-Hydroxybenzoate + CO2

Compounds
  CO2 (C00011, CO2)
  3-Hydroxybenzoate (C00587, C7H6O3)
  4-Hydroxyphthalate (C06680, C8H6O5)

Substrate-product pairs
  3-Hydroxybenzoate / 4-Hydroxyphthalate (RC00390)

Pathways
  Polycyclic aromatic hydrocarbon degradation (map00624)
  Microbial metabolism in diverse environments (map01120)

This reaction is 4-hydroxyphthalate carboxy-lyase.
KEGG reaction R05375

Enzymes
  4,5-dihydroxyphthalate decarboxylase (EC 4.1.1.55)

Orthologs
  4,5-dihydroxyphthalate decarboxylase (pht5, K04102)
